Organism: Homo sapiens

Receptors in cell-cell communication lists:
1. ATRN (Attractin): listed by Baccin 2019 (via LIANA), CellTalkDB, Cellinker (via LIANA), ConnectomeDB2025, EMBRACE (via LIANA), HPMR (via LIANA), LIANA consensus, LRdb, NicheNet v1, NicheNet v2, OmniPath ligrecextra, Ramilowski 2015, connectomeDB2020, iTALK; secreted ligand; inferred from the human pair; literature supported; stimulation; PMID 11137996
2. MC1R (Melanocyte-stimulating hormone receptor): listed by Baccin 2019 (via LIANA), CellPhoneDB v5, CellTalkDB, Cellinker (via LIANA), ConnectomeDB2025, LIANA consensus, LRdb, NicheNet v1, NicheNet v2, OmniPath ligrecextra, Pavlicev 2017, Ramilowski 2015, connectomeDB2020, iTALK; Signaling by Agouti-related protein; ligand-receptor; secreted ligand; literature supported; inhibition; PMID 12851328, 9058374, 14500544, 20371771
3. MC4R (Melanocortin receptor 4): listed by Baccin 2019 (via LIANA), CellTalkDB, Cellinker (via LIANA), ConnectomeDB2025, EMBRACE (via LIANA), LIANA consensus, LRdb, NicheNet v1, NicheNet v2, OmniPath ligrecextra, Pavlicev 2017, Ramilowski 2015, connectomeDB2020, iTALK; secreted ligand; literature supported; inhibition; PMID 9058374, 20371771
4. MC5R (Melanocortin receptor 5): listed by Baccin 2019 (via LIANA), CellTalkDB, Cellinker (via LIANA), ConnectomeDB2025, EMBRACE (via LIANA), LIANA consensus, LRdb, NicheNet v1, NicheNet v2, OmniPath ligrecextra, Pavlicev 2017, Ramilowski 2015, connectomeDB2020, iTALK; secreted ligand; literature supported; inhibition; PMID 9058374, 20371771
5. MC2R (Adrenocorticotropic hormone receptor): listed by Baccin 2019 (via LIANA), CellTalkDB, Cellinker (via LIANA), ConnectomeDB2025, LIANA consensus, LRdb, NicheNet v1, NicheNet v2, OmniPath ligrecextra, Pavlicev 2017, Ramilowski 2015, connectomeDB2020, iTALK; secreted ligand; literature supported; predicted; inhibition; PMID 9058374, 20371771
6. MC3R (Melanocortin receptor 3): listed by Baccin 2019 (via LIANA), CellTalkDB, Cellinker (via LIANA), ConnectomeDB2025, LIANA consensus, LRdb, NicheNet v1, NicheNet v2, OmniPath ligrecextra, Pavlicev 2017, Ramilowski 2015, connectomeDB2020, iTALK; secreted ligand; literature supported; inhibition; PMID 9058374, 20371771
7. F11R (Junctional adhesion molecule A): listed by Baccin 2019 (via LIANA), CellTalkDB, EMBRACE (via LIANA), LRdb, NicheNet v1, NicheNet v2, OmniPath ligrecextra, Ramilowski 2015, connectomeDB2020, iTALK; secreted ligand; literature supported; predicted; PMID 26198319, 32196115, 11447115
8. MGRN1 (E3 ubiquitin-protein ligase MGRN1): listed by CellTalkDB, Cellinker (via LIANA), HPMR (via LIANA), LIANA consensus, LRdb, NicheNet v1, NicheNet v2, OmniPath ligrecextra, iTALK; stimulation; PMID 21460229, 12851328

Ligand: ASIP
Protein name: Agouti-signaling protein